Reaction class: C1c-C5a:N1a+*-*+O5a:C6a+N1b-C6a+N1b
KEGG reaction class RC03305 (atom-type changes at the reaction centre, the different atoms and the matched atoms)

Substrate-product pairs
Oxalureate / (S)-Ureidoglycine

Reactions
(S)-Ureidoglycine + Glyoxylate <=> Glycine + Oxalureate (R10908)

Pathways
Purine metabolism (rn00230)

Orthologs
(S)-ureidoglycine---glyoxylate transaminase [EC:2.6.1.112] (K00839)
